APH1B (Homo sapiens): relations recorded in Comparative Toxicogenomics Database
Gene-to-gene relations here were derived automatically, often by joining two papers through a shared chemical. They need not mean that one gene acts on the other.

APH1B has its expression controlled by NOG [PMID 27188386].
APH1B is affected by (-)-epigallocatechin 3-gallate [PMID 22079256]; 2,3,7,8-tetrachlorodibenzodioxine [PMID 16214954, 21632981, 33387578]; 2-palmitoylglycerol [PMID 37199045]; 5-aza-2'-deoxycytidine [PMID 23300844]; CGP 52608 [PMID 28238834]; N(alpha)-methyl-L-tryptophan [PMID 31054353]; all-trans-retinoic acid [PMID 33167477]; aristolochic acid A [PMID 33212167]; benzo[a]pyrene [PMID 21632981, 22228805]; bis(2-chloroethyl) sulfide [PMID 25102026]; bisphenol A [PMID 20678512, 25181051, 34947998]; cadmium dichloride [PMID 21457566]; calcitriol [PMID 21592394]; chromium(6+) [PMID 30690063]; cisplatin [PMID 23300844, 27392435]; diallyl trisulfide [PMID 34995734]; dicrotophos [PMID 28302478]; dorsomorphin [PMID 27188386]; entinostat [PMID 26272509, 27188386]; enzalutamide [PMID 30940724]; hydrogen peroxide [PMID 20044591]; leflunomide [PMID 28988120]; methylparaben [PMID 31745603]; potassium chromate [PMID 22079256, 22714537]; silicon dioxide [PMID 25895662].
APH1B is affected by sodium arsenite [PMID 29301061, 34032870]; sunitinib [PMID 31533062]; temozolomide [PMID 31758290]; testosterone [PMID 21592394]; urethane [PMID 28818685]; valproic acid [PMID 23179753, 26272509, 27188386, 28001369, 37505509].
APH1B is in a complex with RORA.